Kinetic measurements of one enzymatic reaction
Homo sapiens: protein deglycase (EC 3.5.1.124).
  - forward direction; recombinant; pH 7, 22 °C; Km(N2-Acetyl-N-omega-(1-hydroxy-2-oxopropyl)arginine) 0.00044 M, kcat 0.27 s^-1
Also curated for: Homo sapiens EC 3.5.1.124 protein deglycase (PMID 25416785).

Reaction: H2O + N2-Acetyl-N-omega-(1-hydroxy-2-oxopropyl)arginine <-> Lactate + N-Acetylarginine (SABIO-RK)
MetaNetX Reaction: MNXR172228